Phosphopantetheine
Organism: Homo sapiens
Source: UniProt keyword, keyword

Members (5):
1. AASDH, ALDH1L1, ALDH1L2, FASN, NDUFAB1